Operon: Biosynthesis of Aromatic Amino Acids Inactivation (SMP0002213, PW002281)

Organism: Escherichia coli
Category: Protein

Description:
The biosynthesis of aromatic amino acids operon is a bicistronic operon consisting of aroF and tyrA. This operon is regulated by a tyrR-tyrosine DNA-binding transcriptional repressor which represses transcirption of the operon. The tyrR-tyrosine binds to either-29.5, -52.5, or -104.5 bp

Proteins:
Transcriptional regulatory protein TyrR (tyrR, P07604)

Metabolites:
L-Tyrosine

Steps:
1. L-Tyrosine + Transcriptional regulatory protein TyrR (tyrR) => Transcriptional regulatory protein TyrR (tyrR)